Etf1 (MGI:MGI:2385071)
Organism: Mus musculus
Type: Gene Ontology causal activity model

Annotated activities:
- Etf1 acts causally upstream of or within translational termination [sequence orthology: GO_REF:0000008]
- Etf1 acts causally upstream of or within protein methylation [sequence orthology: PMID 18539146]
- Etf1 has translation release factor activity [sequence orthology: GO_REF:0000008]